methionine sulfoxide
Rattus norvegicus, Comparative Toxicogenomics Database, MeSH C013111

Effects on cell and tissue processes:
- [Benzo(a)pyrene affects amino acid metabolic process] which results in increased abundance of methionine sulfoxide, in Lung (PMID 36736873)
